Pathway figure: Nucleotide-binding oligomerization domain-like receptor (NLR) signaling pathway
Paper: Cannabidiol as a Novel Therapeutic for Immune Modulation. Nadia Peyravian, et al. Immunotargets Ther. 2020;9:131-140. PMC7445536, F5

Caption: Nucleotide-binding oligomerization domain-like receptor (NLR) signaling pathway. Pathogen-associated molecular patterns (PAMPs) and danger-associated molecular patterns (DAMPs) activate NLR Family Pyrin Domain Containing 3 (NLRP3) consisting of a central nucleotide-binding and oligomerization (NACHT) domain and leucine-rich repeat (LRR). NLRP3 forms an inflammasome complex with adaptor protein apoptosis-associated speck-like protein (ASC) consisting of a protein pyrin domain (PYD) caspase-recruitment domain (CARD) and cysteine protease caspase 1. Activated NLRP3 inflammasome complex activates caspase 1, leading to regulation of pro-inflammatory interleukin-1β (IL-1β) and interleukin-18 (IL-18) cytokine production.
